Ortholog: partitioning defective protein 6
KEGG ortholog K06093
Symbol: PARD6

Pathways:
  Rap1 signaling pathway (map04015)
  Endocytosis (map04144)
  Axon guidance (map04360)
  Hippo signaling pathway (map04390)
  Hippo signaling pathway - fly (map04391)
  IgSF CAM signaling (map04517)
  Tight junction (map04530)
  Human papillomavirus infection (map05165)

Functional classification:
  KEGG Orthology (KO) > Brite Hierarchies > Protein families: genetic information processing > Chromosome and associated proteins
  Chromosome and associated proteins > Eukaryotic type > Centrosome formation proteins > Pericentriolar materials (PCM) > Centriolar satellite

Genes in model organisms:
  Homo sapiens (human): PARD6A, PARD6G, PARD6B
  Mus musculus (house mouse): Pard6a, Pard6b, Pard6g
  Drosophila melanogaster (fruit fly): par-6
  Caenorhabditis elegans (nematode): par-6
  Rattus norvegicus (rat): Pard6g, Pard6a, Pard6b
  Danio rerio (zebrafish): pard6b, pard6ga, pard6a, pard6gb

References:
  Munson C et al. Regulation of neurocoel morphogenesis by Pard6 gamma b. Dev Biol 324:41-54 (2008) doi:10.1016/j.ydbio.2008.08.033
  Qiu RG et al. A human homolog of the C. elegans polarity determinant Par-6 links Rac and Cdc42 to PKCzeta signaling and cell transformation. Curr Biol 10:697-707 (2000) doi:10.1016/S0960-9822(00)00535-2
